Organism: Shewanella sediminis (strain HAW-EB3)

Member: Anhydro-N-acetylmuramic acid kinase, gene anmK (Ssed_1102), UniProt A8FS90, EC 2.7.1.170
  1,6-anhydro-N-acetyl-beta-muramate + ATP + H2O = N-acetyl-D-muramate 6-phosphate + ADP + H(+) [RHEA:24952]
  Evidence for the pathway: by sequence model

Pathway: peptidoglycan recycling (cell wall biogenesis) in Shewanella sediminis (strain HAW-EB3).
